# dTDP-4-dehydrorhamnose 3,4-epimerase (dTDP-4-dehydrorhamnose 3,5-epimerase, rfbC, UniProt P37745)

Organism: Escherichia coli K-12
EC: 5.1.3.13

## Function
Involved in dTDP-4-dehydrorhamnose 3,5-epimerase activity. Catalyzes the epimerization of the C3' and C5'positions of dTDP-6-deoxy-D-xylo-4-hexulose, forming dTDP-6-deoxy-L-lyxo-4- hexulose.

## Reactions catalysed
dTDP-4-dehydro-6-deoxy-D-glucose => dTDP-4-dehydro-β-L-rhamnose